enabled by trpm2 Drer
GO-CAM causal activity model. Organism: Danio rerio.
Gene products: trpm2

Activities:
1. ligand-gated monoatomic cation channel activity, enabled by trpm2 [direct assay: PMID 33924946]